Sulfacytine (USAN)
KEGG drug D02519
Also called: Renoquid (TN)

[Properties]
* Formula: C12H14N4O3S
* Exact mass: 294.0787
* Mol weight: 294.33

[Efficacy]
* Antibacterial, Folic acid biosynthesis inhibitor

[Targets]
* dihydropteroate synthase

[Pathways of the targets]
* Folate biosynthesis (ko00790)

[Comment]
* Sulfonamides

[Cross-references]
* CAS: 17784-12-2
* PubChem: 17396693
* LigandBox: D02519
* NIKKAJI: J10.194J
